# Targets of URE2

Organism: Saccharomyces cerevisiae S288C
Source: Saccharomyces Genome Database

Targets (18):
- RPL19A (YBR084C-A), 60S ribosomal protein eL19 RPL19A: chromatin immunoprecipitation-chip, cellular response to heat
- RPA14 (YDR156W), DNA-directed RNA polymerase I subunit RPA14: chromatin immunoprecipitation-chip, cellular response to heat
- YHP1 (YDR451C), Yhp1p: chromatin immunoprecipitation-chip, cellular response to heat
- PMP2 (YEL017C-A), proteolipid ATPase: chromatin immunoprecipitation-chip, cellular response to heat
- RPL2A (YFR031C-A), 60S ribosomal protein uL2 RPL2A: chromatin immunoprecipitation-chip, cellular response to heat
- RPS0A (YGR214W), 40S ribosomal protein uS2 RPS0A: chromatin immunoprecipitation-chip, cellular response to heat
- RPL27A (YHR010W), 60S ribosomal protein eL27 RPL27A: chromatin immunoprecipitation-chip, cellular response to heat
- SPL2 (YHR136C), Spl2p: chromatin immunoprecipitation-chip, cellular response to heat
- RPL2B (YIL018W), 60S ribosomal protein uL2 RPL2B: chromatin immunoprecipitation-chip, cellular response to heat
- YIR016W, uncharacterized protein: chromatin immunoprecipitation-chip, cellular response to heat
- HUL4 (YJR036C), putative E3 ubiquitin-protein ligase HUL4: chromatin immunoprecipitation-chip, cellular response to heat
- RSF2 (YJR127C), Rsf2p: chromatin immunoprecipitation-chip, cellular response to heat
- RPL6B (YLR448W), 60S ribosomal protein eL6 RPL6B: chromatin immunoprecipitation-chip, cellular response to heat
- RPS1B (YML063W), 40S ribosomal protein eS1 RPS1B: chromatin immunoprecipitation-chip, cellular response to heat
- RPL33B (YOR234C), 60S ribosomal protein eL33 RPL33B: chromatin immunoprecipitation-chip, cellular response to heat
- MOT1 (YPL082C), DNA-binding ATPase: chromatin immunoprecipitation-chip, cellular response to heat
- RPL33A (YPL143W), 60S ribosomal protein eL33 RPL33A: chromatin immunoprecipitation-chip, cellular response to heat
- SPO24 (YPR036W-A), Spo24p: chromatin immunoprecipitation-chip, cellular response to heat

Regulator gene: YNL229C, glutathione peroxidase
